Thiamine diphosphate biosynthesis in Shigella flexneri serotype 5b (strain 8401)

Class: Cofactor biosynthesis

Member: Phosphomethylpyrimidine synthase, gene thiC (SFV_4066), UniProt Q0SY06, EC 4.1.99.17
  5-amino-1-(5-phospho-beta-D-ribosyl)imidazole + S-adenosyl-L-methionine = 4-amino-2-methyl-5-(phosphooxymethyl)pyrimidine + CO + 5'-deoxyadenosine + formate + L-methionine + 3 H(+) [RHEA:24840]
  Cofactors: [4Fe-4S] cluster
  Evidence for the pathway: by sequence model
Member: tRNA sulfurtransferase, gene thiI (SFV_0388), UniProt Q0T7G6, EC 2.8.1.4
  [ThiI sulfur-carrier protein]-S-sulfanyl-L-cysteine + a uridine in tRNA + 2 reduced [2Fe-2S]-[ferredoxin] + ATP + H(+) = [ThiI sulfur-carrier protein]-L-cysteine + a 4-thiouridine in tRNA + 2 oxidized [2Fe-2S]-[ferredoxin] + AMP + diphosphate [RHEA:24176]
  [ThiS sulfur-carrier protein]-C-terminal Gly-Gly-AMP + S-sulfanyl-L-cysteinyl-[cysteine desulfurase] + AH2 = [ThiS sulfur-carrier protein]-C-terminal-Gly-aminoethanethioate + L-cysteinyl-[cysteine desulfurase] + A + AMP + 2 H(+) [RHEA:43340]
  Location: Cytoplasm
  Function: Catalyzes the ATP-dependent transfer of a sulfur to tRNA to produce 4-thiouridine in position 8 of tRNAs, which functions as a near-UV photosensor. Also catalyzes the transfer of sulfur to the sulfur carrier protein ThiS, forming ThiS-thiocarboxylate. This is a step in the synthesis of thiazole, in the thiamine biosynthesis pathway. The sulfur is donated as persulfide by IscS.
  Evidence for the pathway: by sequence model

Sub-pathway: 4-methyl-5-(2-phosphoethyl)-thiazole from 5-(2-hydroxyethyl)-4-methylthiazole
Step 1 of 1: Hydroxyethylthiazole kinase, gene thiM (SFV_2159), UniProt Q0T335, EC 2.7.1.50
  5-(2-hydroxyethyl)-4-methylthiazole + ATP = 4-methyl-5-(2-phosphooxyethyl)-thiazole + ADP + H(+) [RHEA:24212]
  Cofactors: Mg(2+)
  Function: Catalyzes the phosphorylation of the hydroxyl group of 4-methyl-5-beta-hydroxyethylthiazole (THZ).
  Evidence for the pathway: by sequence model

Sub-pathway: thiamine phosphate from 4-amino-2-methyl-5-diphosphomethylpyrimidine and 4-methyl-5-(2-phosphoethyl)-thiazole
Step 1 of 1: Thiamine-phosphate synthase, gene thiE (SFV_4065), UniProt Q0SY07, EC 2.5.1.3
  2-[(2R,5Z)-2-carboxy-4-methylthiazol-5(2H)-ylidene]ethyl phosphate + 4-amino-2-methyl-5-(diphosphooxymethyl)pyrimidine + 2 H(+) = thiamine phosphate + CO2 + diphosphate [RHEA:47844]
  2-(2-carboxy-4-methylthiazol-5-yl)ethyl phosphate + 4-amino-2-methyl-5-(diphosphooxymethyl)pyrimidine + 2 H(+) = thiamine phosphate + CO2 + diphosphate [RHEA:47848]
  4-methyl-5-(2-phosphooxyethyl)-thiazole + 4-amino-2-methyl-5-(diphosphooxymethyl)pyrimidine + H(+) = thiamine phosphate + diphosphate [RHEA:22328]
  Cofactors: Mg(2+)
  Function: Condenses 4-methyl-5-(beta-hydroxyethyl)thiazole monophosphate (THZ-P) and 2-methyl-4-amino-5-hydroxymethyl pyrimidine pyrophosphate (HMP-PP) to form thiamine monophosphate (TMP).
  Evidence for the pathway: by sequence model

Sub-pathway: thiamine phosphate from thiamine
Step 1 of 1: Thiamine kinase, gene thiK (SFV_1126), UniProt Q0T5T0, EC 2.7.1.89
  thiamine + ATP => thiamine phosphate + ADP + H(+) [RHEA:12012]
  Function: Catalyzes the ATP-dependent phosphorylation of thiamine to thiamine phosphate. Is involved in thiamine salvage.
  Evidence for the pathway: by sequence model
